2-Acyl-sn-glycero-3-phosphocholine
KEGG compound C04233
Also called: 2-Acylglycero-3-phosphocholine; 1-Lysophosphatidylcholine; 1-Lysolecithin; 3-Lysolecithin

Properties
- Formula: C9H20NO7PR

Reactions
- Phosphatidylcholine + H2O <=> 2-Acyl-sn-glycero-3-phosphocholine + Carboxylate (R01314, EC 3.1.1.32)
- Phosphatidylcholine + H2O <=> 2-Acyl-sn-glycero-3-phosphocholine + Fatty acid (R01316, EC 3.1.1.32)
- Acyl-CoA + 2-Acyl-sn-glycero-3-phosphocholine <=> CoA + Phosphatidylcholine (R01319, EC 2.3.1.62)
- sn-Glycero-3-phosphocholine + Carboxylate <=> 2-Acyl-sn-glycero-3-phosphocholine + H2O (R02744, EC 3.1.1.5)
- 2-Acyl-sn-glycero-3-phosphocholine + H2O <=> sn-Glycero-3-phosphocholine + Fatty acid (R02747, EC 3.1.1.5)
- 2-Acyl-sn-glycero-3-phosphocholine <=> 1-Acyl-sn-glycero-3-phosphocholine (R03334, EC 5.4.1.1)
- Phosphatidylcholine + Retinol-(cellular-retinol-binding-protein) <=> 2-Acyl-sn-glycero-3-phosphocholine + Retinyl-ester-(cellular-retinol-binding-protein) (R04514, EC 2.3.1.135)
- Phosphatidylcholine + H2O <=> 2-Acyl-sn-glycero-3-phosphocholine + (9Z,12Z,15Z)-Octadecatrienoic acid (R07860, EC 3.1.1.32)
- Phosphatidylcholine + Retinol <=> 2-Acyl-sn-glycero-3-phosphocholine + Retinyl ester (R08387, EC 2.3.1.135)
- Palmitoylphosphatidylcholine + 11-cis-Retinol <=> 11-cis-Retinyl palmitate + 2-Acyl-sn-glycero-3-phosphocholine (R08389, EC 2.3.1.135)
- Palmitoylphosphatidylcholine + Hexa-acyl lipid A in lipopolysaccharide <=> 2-Acyl-sn-glycero-3-phosphocholine + Hepta-acyl lipid A in lipopolysaccharide (R11223, EC 2.3.1.251)
- Palmitoylphosphatidylcholine + 2,3,2'3'-Tetrakis(3-hydroxytetradecanoyl)-D-glucosaminyl-1,6-beta-D-glucosamine 1,4'-bisphosphate <=> 2-Acyl-sn-glycero-3-phosphocholine + Lipid IVB (R12187, EC 2.3.1.251)
- Palmitoylphosphatidylcholine + Deacyl-lipid IVA <=> 2-Acyl-sn-glycero-3-phosphocholine + Deacyl-lipid IVB (R12200, EC 2.3.1.251)
- Palmitoylphosphatidylcholine + Lipid IIA <=> 2-Acyl-sn-glycero-3-phosphocholine + Lipid IIB (R12206, EC 2.3.1.251)
- Palmitoylphosphatidylcholine + KDO2-lipid A <=> 2-Acyl-sn-glycero-3-phosphocholine + C16-KDO2-lipid A (R12211, EC 2.3.1.251)

Pathways
- Glycerophospholipid metabolism (map00564)

Classification
- Lipids > GP  Glycerophospholipids > GP01 Glycerophosphocholines > GP0105 Monoacylglycerophosphocholines

Comment
- Generic compound in reaction hierarchy
- 3-Lysolecithin (name based on D- numbering system and not sn- numbering)

Cross-references
- PubChem: 6902
- ChEBI: 16728
